Reaction: formaldehyde (MNXM1364673) + a reduced amicyanin (MNXM21526) + NH4(+) (MNXM729302) = Amicyanin (MNXM20148) + methylamine (MNXM255) + H2O (WATER)
Not balanced or not checked.

The same reaction in each source database:
- SABIO-RK: H2O + Methylamine + Amicyanin = NH3 + Formaldehyde + Reduced amicyanin

Names: methylamine dehydrogenase (amicyanin)
EC numbers: 1.4.9.1 (methylamine dehydrogenase (amicyanin))
Source identifiers: SABIO-RK 12825
MetaNetX MNXR131525
